Organism: Homo sapiens
Category: Metabolite Pathway / Metabolic

Proteins
Solute carrier organic anion transporter family member 1B1 (SLCO1B1, Q9Y6L6)

Compounds and other labels in the diagram
Liver; Lycopene

Summary
Lycopene is a drug that is not metabolized by the human body as determined by current research and biotransformer analysis. Lycopene passes through the liver and is then excreted from the body mainly through the kidney.

References
PMID 29126136, PMID 10358072, PMID 10601278, PMID 10644574

Pathway: Lycopene Drug Metabolism (SMP0130832)